Ubiquinone biosynthesis in Cryptosporidium parvum (strain Iowa II)

Class: Cofactor biosynthesis

Member: Ubiquinone biosynthesis protein COQ4 homolog, mitochondrial, gene cgd1_380, UniProt Q5CT19, EC 4.1.1.130
  a 4-hydroxy-3-methoxy-5-(all-trans-polyprenyl)benzoate + H(+) = a 2-methoxy-6-(all-trans-polyprenyl)phenol + CO2 [RHEA:81179]
  Cofactors: Zn(2+)
  Location: Mitochondrion inner membrane; Peripheral membrane protein; Matrix side
  Function: Lyase that catalyzes the C1-decarboxylation of 4-hydroxy-3-methoxy-5-(all-trans-polyprenyl)benzoic acid into 2-methoxy-6-(all-trans-polyprenyl)phenol during ubiquinone biosynthesis.
  Evidence for the pathway: by sequence model
